Causal activity model. Organism: Mus musculus.

1. activity of Lrp1 [mutant phenotype: PMID 32546759]
   occurs in: migratory cardiac neural crest cell [PMID 32546759]
   is causally upstream of or within outflow tract morphogenesis [mutant phenotype: PMID 32546759]

2. activity of Lrp1 [mutant phenotype: PMID 32546759]
   occurs in: migratory cardiac neural crest cell [PMID 32546759]
   is causally upstream of or within heart development [mutant phenotype: PMID 32546759]

3. activity of Lrp1 [mutant phenotype: PMID 32546759]
   occurs in: outflow tract [PMID 32546759]
   is causally upstream of or within cell population proliferation [mutant phenotype: PMID 32546759]

4. activity of Lrp1 [mutant phenotype: PMID 32546759]
   occurs in: outflow tract [PMID 32546759]
   is causally upstream of or within apoptotic process [mutant phenotype: PMID 32546759]

5. activity of Lrp1 [mutant phenotype: PMID 32546759]
   occurs in: embryonic fibroblast [PMID 32546759]
   is causally upstream of or within cell motility [mutant phenotype: PMID 32546759]

6. activity of Lrp1 [mutant phenotype: PMID 32546759]
   occurs in: focal adhesion [PMID 32546759]; embryonic fibroblast [PMID 32546759]

7. activity of Lrp1 [mutant phenotype: PMID 32546759]
   is causally upstream of or within cell migration [mutant phenotype: PMID 32546759]

8. activity of Lrp1 [mutant phenotype: PMID 32546759]
   is causally upstream of or within atrioventricular valve development [mutant phenotype: PMID 32546759]

9. activity of Lrp1 [mutant phenotype: PMID 32546759]
   is causally upstream of or within gene expression [mutant phenotype: PMID 32546759]

Gene products: Lrp1

Model: Lrp1 mouse PMID:32546759